# staphylopine dehydrogenase
EC 1.5.1.52
Class: Oxidoreductases > Acting on the CH-NH group of donors > With NAD+ or NADP+ as acceptor
Systematic name: staphylopine:NADP+ oxidoreductase [(2S)-2-amino-4-{[(1R)-1-carboxy-2-(1H-imidazol-4-yl)ethyl]amino}butanoate]-forming
Also called: cntM (gene name); staphylopine synthase

Reaction
  staphylopine + NADP+ + H2O = (2S)-2-amino-4-{[(1R)-1-carboxy-2-(1H-imidazol-4-yl)ethyl]amino}butanoate + pyruvate + NADPH + H+

Reactions in KEGG
  Staphylopine + NADP+ + H2O <=> (2S)-2-Amino-4-{[(1R)-1-carboxy-2-(1H-imidazol-4-yl)ethyl]amino}butanoate + Pyruvate + NADPH + H+ (R12237)

Substrates
  staphylopine; NADP+; H2O

Products
  (2S)-2-amino-4-{[(1R)-1-carboxy-2-(1H-imidazol-4-yl)ethyl]amino}butanoate; pyruvate; NADPH; H+

Pathways
  D-Amino acid metabolism (map00470)
  Metabolic pathways (map01100)

Comment
  The enzyme, characterized from the bacterium Staphylococcus aureus, catalyses the last reaction in the biosynthesis of the metallophore staphylopine, which is involved in the acquisition of nickel, copper, and cobalt.

Orthologs
  staphylopine/pseudopaline/yersinopine dehydrogenase (cntM, K23122)

History
  EC 1.5.1.52 created 2018

References
  Ghssein G et al. Biosynthesis of a broad-spectrum nicotianamine-like metallophore in Staphylococcus aureus. Science 352:1105-9 (2016) PMID:27230378
  McFarlane JS et al. Staphylopine, pseudopaline, and yersinopine dehydrogenases: A structural and kinetic analysis of a new functional class of opine dehydrogenase. J Biol Chem 293:8009-8019 (2018) PMID:29618515
